Reaction: 2-Iminoglutarate + H2O <=> 2-Oxoglutarate + Ammonia
KEGG reaction R13715

Equation:
2-Iminoglutarate + H2O <=> 2-Oxoglutarate + Ammonia
